labd-13-en-8alpha-,15 diol (cpd23559) in ModelSEED biochemistry

formula C20H38O2, charge 0, mass 310.0; SMILES CC(CCO)CCC1[C@@]2(C)CCCC(C)(C)C2CC[C@@]1(C)O; InChIKey MCHQEVJMCLOQAZ-YXAMPDCWSA-N

MetaCyc CPD-12746

Formed in:
- H2O + 2 H+ + (13E)-8alpha-hydroxylabda-13-en-15-yl diphosphate => PPi + labd-13-en-8alpha-,15 diol (rxn22127)
- H2O + (13E)-8alpha-hydroxylabda-13-en-15-yl diphosphate + Donor-H2 <=> PPi + Acceptor + labd-13-en-8alpha-,15 diol (rxn47264)